Transcription factor: Mzf1 (myeloid zinc finger 1)
Species: Mus musculus
Database: TRRUST v2
Content: regulatory links found by sentence-based text mining and checked by hand

Activated targets (1):
- Sell (selectin, lymphocyte): PMID 19041738

Repressed targets (1):
- Sod3 (superoxide dismutase 3, extracellular): PMID 12374566
